MNXR165715: CDP-diacylglycerol diphosphatase

Reaction: CMP + a 1,2-diacyl-sn-glycero-3-phosphate + 2 H(+) = a CDP-1,2-diacyl-sn-glycerol + H2O
Mass and charge balanced.
EC numbers: 3.6.1.26 (CDP-diacylglycerol diphosphatase)

The same reaction in each source database:
- Rhea 15221: a CDP-1,2-diacyl-sn-glycerol + H2O = a 1,2-diacyl-sn-glycero-3-phosphate + CMP + 2 H(+)
